starch degradation IV

Source: MetaCyc pathway diagram

Processes:
1. a cyclodextrin + H2O => a maltodextrin
   catalysed by: cyclodextrinase; CymH; CgtB
2. a maltodextrin + H2O => maltose + D-glucopyranose
   catalysed by: CgtB
3. starch [extracellular region] => a cyclodextrin [extracellular region]
   catalysed by: CgtA; Cgt

Identifier: PWY-6735
